Organism: Synechococcus sp. (strain CC9605)

Sub-pathway: AMP from IMP
Step 1 of 2: Adenylosuccinate synthetase, gene purA (Syncc9605_0691), UniProt Q3ALR7, EC 6.3.4.4
  IMP + L-aspartate + GTP = N(6)-(1,2-dicarboxyethyl)-AMP + GDP + phosphate + 2 H(+) [RHEA:15753]
  Cofactors: Mg(2+)
  Location: Cytoplasm
  Evidence for the pathway: by sequence model

Pathway: AMP biosynthesis via de novo pathway (purine metabolism) in Synechococcus sp. (strain CC9605).
